# ceeh-1 (Epoxide hydrolase 1, G5EBI4), Caenorhabditis elegans

Lipid metabolism enzyme curated in SwissLipids (SLP:000001026). Curated reactions: 5.

- 9,10-epoxy-(12Z)-octadecenoate + H2O => 9,10-dihydroxy-(12Z)-octadecenoate [RHEA:44033]
- 12,13-epoxy-(9Z)-octadecenoate + H2O => 12,13-dihydroxy-(9Z)-octadecenoate [RHEA:44037]
- H2O + 14,15-epoxy-(5Z,8Z,11Z)-eicosatrienoate => 14,15-dihydroxy-(5Z,8Z,11Z)-eicosatrienoate [RHEA:44041]
- 11,12-epoxy-(5Z,8Z,14Z)-eicosatrienoate + H2O => 11,12-dihydroxy-(5Z,8Z,14Z)-eicosatrienoate [RHEA:44045]
- 8,9-epoxy-(5Z,11Z,14Z)-eicosatrienoate + H2O => 8,9-dihydroxy-(5Z,11Z,14Z)-eicosatrienoate [RHEA:44049]